Target: GYPB
Organism: Homo sapiens
Identifier: P06028
Protein name: Glycophorin-B

Regulation collected from pathway and interaction resources:
GATA1 (Erythroid transcription factor) induces transcription of GYPB [ENCODE-proximal, ExTRI, NTNU.Curated, TRRUST, DoRothEA confidence D; PMID 1396593, 8634425]
Binding partners, no direction known: RHAG [HINT, HPRD; PMID 35835865, 8563755]; UBQLN1 [HINT, IntAct; PMID 25910212, 25416956]

Intercellular roles and location: plasma membrane, plasma membrane transmembrane, transmembrane